Spermidine biosynthesis in Erwinia tasmaniensis (strain DSM 17950 / CFBP 7177 / CIP 109463 / NCPPB 4357 / Et1/99)

Class: Amine and polyamine biosynthesis

Sub-pathway: spermidine from putrescine
Step 1 of 1: Polyamine aminopropyltransferase, gene speE (ETA_08310), UniProt B2VD21, EC 2.5.1.16
  S-adenosyl 3-(methylsulfanyl)propylamine + putrescine = S-methyl-5'-thioadenosine + spermidine + H(+) [RHEA:12721]
  Location: Cytoplasm
  Evidence for the pathway: by sequence model
